Enzyme: deoxynucleoside kinase
EC 2.7.1.145
Class: Transferases > Transferring phosphorus-containing groups > Phosphotransferases with an alcohol group as acceptor
Systematic name: ATP:deoxyribonucleoside 5'-phosphotransferase
Also called: multispecific deoxynucleoside kinase; ms-dNK; multisubstrate deoxyribonucleoside kinase; multifunctional deoxynucleoside kinase; D. melanogaster deoxynucleoside kinase; Dm-dNK; ATP:deoxynucleoside 5'-phosphotransferase

[Reaction]
* ATP + a 2'-deoxyribonucleoside = ADP + a 2'-deoxyribonucleoside 5'-phosphate

[Reactions in KEGG]
* ATP + Deoxyguanosine <=> ADP + dGMP (R01967)
* ATP + Thymidine <=> ADP + dTMP (R01567)
* ATP + Deoxycytidine <=> ADP + dCMP (R01666)
* ATP + Deoxyadenosine <=> ADP + dAMP (R02089)
* ATP + Deoxyuridine <=> ADP + dUMP (R02099)
* ATP + Deoxynucleoside <=> ADP + Deoxynucleoside 5'-phosphate (R05806)

[Substrates]
* ATP; 2'-deoxyribonucleoside

[Products]
* ADP; 2'-deoxyribonucleoside 5'-phosphate

[Pathways]
* Purine metabolism (map00230)
* Pyrimidine metabolism (map00240)
* Metabolic pathways (map01100)

[Comment]
* The enzyme from embryonic cells of the fruit fly Drosophila melanogaster differs from other 2'-deoxyribonucleoside kinases [EC 2.7.1.76 (deoxyadenosine kinase) and EC 2.7.1.113 (deoxyguanosine kinase)] in its broad specificity for all four common 2'-deoxyribonucleosides.

[Orthologs]
* deoxynucleoside kinase (dnk, K05961)

[History]
* EC 2.7.1.145 created 2001

[References]
* Munch-Petersen B et al. Four deoxynucleoside kinase activities from Drosophila melanogaster are contained within a single monomeric enzyme, a new multifunctional deoxynucleoside kinase. J Biol Chem 273:3926-31 (1998) PMID:9461577
* Munch-Petersen B et al. Functional expression of a multisubstrate deoxyribonucleoside kinase from Drosophila melanogaster and its C-terminal deletion mutants. J Biol Chem 275:6673-9 (2000) PMID:10692477
